Reaction: L-Fuculose 1-phosphate <-> Glycerone phosphate + L-Lactaldehyde (SABIO-RK)
Pathways: Fructose and mannose metabolism; Metabolic pathways; Microbial metabolism in diverse environments
KEGG Reaction: R02262
MetaNetX Reaction: MNXR153529
Rhea Reaction: 12933
MetaCyc Reaction: FUCPALDOL-RXN

Escherichia coli: L-fuculose-phosphate aldolase (EC 4.1.2.17). Source: The metabolism of L-fucose. II. The enzymatic cleavage of L-fuculose 1-phosphate (PMID 13898172).
  L-Fuculose 1-phosphate => L-Lactaldehyde + Glycerone phosphate; rate law Michaelis-Menten; pH 7.2, 23 °C; concentration(L-Fuculose 1-phosphate) 0 to 0.005 M, Km(L-Fuculose 1-phosphate) 0.0007 M
Escherichia coli: L-fuculose-phosphate aldolase (EC 4.1.2.17), fucA (P0AB87). Source: Catalytic action of fuculose 1-phosphate aldolase (class II) as derived from structure-directed mutagenesis (PMID 10821675).
  L-Fuculose 1-phosphate => L-Lactaldehyde + Glycerone phosphate; rate law Michaelis-Menten; pH 7.5, 37 °C; Km(L-Fuculose 1-phosphate) 0.0022 ± 0.0002 M, kcat 19.3 ± 2 s^-1
  L-Fuculose 1-phosphate => L-Lactaldehyde + Glycerone phosphate
  L-Fuculose 1-phosphate => Glycerone phosphate + L-Lactaldehyde